# Guanoclor sulfate (USAN)
KEGG drug D04386
Also called: Vatensol (TN)

Properties:
Formula: (C9H12Cl2N4O)2. H2SO4
Exact mass: 622.0450
Mol weight: 624.32

Efficacy:
Antihypertensive

Class:
Cardiovascular agent
DG01739  Peripherally-acting antiadrenergic

Classification:
Anatomical Therapeutic Chemical (ATC) classification > C CARDIOVASCULAR SYSTEM > C02 ANTIHYPERTENSIVES > C02C ANTIADRENERGIC AGENTS, PERIPHERALLY ACTING > C02CC Guanidine derivatives > C02CC05 Guanoclor
Drug groups > Cardiovascular agent > DG01739  Peripherally-acting antiadrenergic

Comment:
Guanidine derivative
ATC code: C02CC05

Cross-references:
CAS: 551-48-4
PubChem: 47206279
LigandBox: D04386
J-GLOBAL: J244.630H
